dihydroorotase (Dihydroorotase, pyrC, UniProt A6V1R9)

Organism: Pseudomonas paraeruginosa PA7
EC: 3.5.2.3
Copies in the complex: 2

Function:
Catalyzes the reversible cyclization of carbamoyl aspartate to dihydroorotate.

Reactions catalysed:
 N-carbamoyl-L-aspartate + Hydrogen Ion => Water + 4,5-Dihydroorotic acid